EC 3.1.6.13: iduronate-2-sulfatase

Reaction catalysed:
- Hydrolysis of the 2-sulfate groups of the L-iduronate 2-sulfate units of dermatan sulfate, heparan sulfate and heparin
Other names: chondroitinsulfatase
Class: Hydrolases (EC 3.-.-.-) > Acting on ester bonds (EC 3.1.-.-) > Sulfuric ester hydrolases (EC 3.1.6.-)
Cofactors recorded on its proteins: Ca(2+) (2)

Swiss-Prot proteins (2 in 2 organisms):
- Homo sapiens (Human): IDS (P22304)
- Mus musculus (Mouse): Ids (Q08890)
